Curated chemical-gene interactions, Comparative Toxicogenomics Database
Organism: Mus musculus

Interactions in context:
- the compound inhibits the reaction [[Tetradecanoylphorbol Acetate co-treated with Ionomycin] results in increased expression of IL17A mRNA] (PMID 22292739)
- the compound inhibits the reaction [[Tetradecanoylphorbol Acetate co-treated with Ionomycin] results in increased expression of IL17A protein] (PMID 22292739)
- the compound inhibits the reaction [IL21 protein promotes the reaction [Tetrachlorodibenzodioxin results in increased expression of IL22 mRNA]] (PMID 35295139)
- the compound inhibits the reaction [[Tetradecanoylphorbol Acetate co-treated with Ionomycin] results in increased expression of IL23R mRNA] (PMID 22292739)

Compound: 1,1,1,3,3,3-hexafluoro-2-(2-fluoro-4'-((4-(pyridin-4-ylmethyl)piperazin-1-yl)methyl)-(1,1'-biphenyl)-4-yl)propan-2-ol (MeSH C575715)
